# CK1

Organism: Canis lupus familiaris
Source: iPTMnet
Note: the organism is that of the substrates

Substrates (phosphorylation sites) (1):
- LGALS3 (galectin 3): S12 (UniProt); S6 (UniProt); PMID 8253806
